Geraniol Predicted Metabolism Pathway (SMP0174877)

Organism: Homo sapiens
Category: Metabolic

Description:
Metabolites of Geraniol are predicted with biotransformer.

Proteins:
Cytochrome P450 3A4 (CYP3A4, P08684); Cytochrome P450 1A2 (CYP1A2, P05177)

Compounds and other labels in the diagram:
Geraniol; Liver

References:
PMID 35536252, PMID 11181494, PMID 3460094, PMID 3267210, PMID 2575218, PMID 3755823, PMID 3462722